Pathway figure: IPA ATM-signaling pathway in (A) EFV treated MRC-5 and (B) A549 cells
Paper: Efavirenz induces DNA damage response pathway in lung cancer. Rahaba Marima, et al. Oncotarget. 2020 Oct 13;11(41):3737-3748. PMC7566803, F7
Text mining of the figure suggests these Homo sapiens genes: ATM, H2AX, BID, TDP1, MON2, BLM, MDC1, JUN

Caption: IPA ATM-signaling pathway in (A) EFV treated MRC-5 and (B) A549 cells. The green and the red colours indicate down and up-regulation. The activated p53 irrespective of the expression levels of ATM activates its downstream targets such as p21, GADD45A, BRCA1 and NBS, inhibiting cell cycle progression and initiating DNA repair and growth arrest mechanisms.
